Reaction: (R)-3-hydroxybutanoate [side 1] + Na(+) [side 1] = (R)-3-hydroxybutanoate [side 2] + Na(+) [side 2]
Mass and charge balanced. Transport between compartments.
Compounds:
- (R)-3-hydroxybutanoate (MNXM1104965; chebi:10983), C4H7O3, charge -1, SMILES C[C@@H](O)CC(=O)[O-]
- Na(+) (MNXM27; chebi:29101), Na, charge 1, SMILES [Na+]

The same reaction in each source database:
- SABIO-RK: Na+ [inside] + (R)-3-Hydroxybutanoate [inside] <=> Na+ [outside] + (R)-3-Hydroxybutanoate [outside]

Names: 15216

Source identifiers: SABIO-RK 15216#1
MetaNetX MNXR172982
